MNXR135162: Poly(1,4-alpha-D-galacturonate) glycanohydrolase

Reaction: alpha-D-GalpA-(1->4)-alpha-D-GalpA(2-) (MNXM50671) = H2O (WATER)
Not balanced or not checked.
Compounds:
- alpha-D-GalpA-(1->4)-alpha-D-GalpA(2-) (MNXM50671; chebi:39473), C12H16O13, charge -2, SMILES O=C([O-])[C@H]1O[C@H](O[C@@H]2[C@H](O)[C@@H](O)[C@@H](O)O[C@@H]2C(=O)[O-])[C@H](O)[C@@H](O)[C@H]1O
- H2O (WATER; mnx:WATER), H2O, charge 0, SMILES [H]O[H]
EC numbers: 3.2.1.15 (endo-polygalacturonase); 3.2.1.82 (exo-poly-alpha-digalacturonosidase)

The same reaction in each source database:
- ModelSEED rxn06156 (Poly(1,4-alpha-D-galacturonate) glycanohydrolase; R02360; exo-poly-alpha-galacturonosidase; exopolygalacturanosidase; exopolygalacturonosidase; poly(1,4-alpha-D-galactosiduronate) digalacturonohydrolase; poly[(1->4)-alpha-D-galactosiduronate] digalacturonohydrolase): H2O = Digalacturonate
- ModelSEED rxn17999 (exo-poly-alpha-galacturonosidase; 3.2.1.82-RXN.p; Poly(1,4-alpha-D-galacturonate) glycanohydrolase; exopolygalacturanosidase; exopolygalacturonosidase; poly(1,4-alpha-D-galactosiduronate) digalacturonohydrolase; poly[(1->4)-alpha-D-galactosiduronate] digalacturonohydrolase): H2O = Digalacturonate
